6-chloro-2-phenyl-4-sulfanylpyrimidine (cpd35521) in ModelSEED biochemistry

formula C10H6ClN2S, charge -1, mass 222.692; SMILES S=c1cc(Cl)[n-]c(-c2ccccc2)n1; InChIKey JXMXPKLVNXOVAF-UHFFFAOYSA-M

MetaCyc CPD-21178

Formed in:
- S-fenclorimyl-L-cysteine <=> H+ + Dehydroalanine + 6-chloro-2-phenyl-4-sulfanylpyrimidine (rxn40947)
- H2O + S-fenclorimyl-L-cysteine <=> NH3 + Pyruvate + H+ + 6-chloro-2-phenyl-4-sulfanylpyrimidine (rxn46318)